RAD16
Saccharomyces cerevisiae S288C, Gene Ontology annotations (SGD)

Regulator gene: S000000318, DNA repair protein RAD16

Targets (1):
- RAD4 (S000000964), Rad4p: target of ubiquitin-protein transferase activity, direct assay, during or as part of cellular response to UV, PMID 16675952
